Kinetic measurements of one enzymatic reaction
Malus domestica: alpha-farnesene synthase (EC 4.2.3.46), AFS1 (Q84LB2). Source: Unusual features of a recombinant apple alpha-farnesene synthase (PMID 17140613).
  forward direction; cofactor Mg2+; rate law Michaelis-Menten; recombinant; pH 7.5, 30 °C; concentration(unknown compound) 0.0005 to 0.001 mg/ml, Km(trans,trans-Farnesyl diphosphate) 3e-06 M, concentration(trans,trans-Farnesyl diphosphate) 1e-06 to 0.0001 M
  forward direction; cofactor Mg2+; rate law Michaelis-Menten; recombinant; pH 7.5, 30 °C; concentration(Mg2+) 2.5e-05 to 0.025 M, concentration(unknown compound) 0.0005 to 0.001 mg/ml, Km(Mg2+) 0.0007 M, concentration(trans,trans-Farnesyl diphosphate) 2.5e-05 M
  forward direction; cofactor Mn2+; rate law Michaelis-Menten; recombinant; pH 7.5, 30 °C; Km(Mn2+) 1.5e-05 M, concentration(trans,trans-Farnesyl diphosphate) 2.5e-05 M, concentration(unknown compound) 0.0005 to 0.001 mg/ml, concentration(Mn2+) 1e-06 to 0.001 M
  forward direction; cofactor Mg2+, K+; rate law Michaelis-Menten; recombinant; pH 7.5, 30 °C; specific enz. activity 4.444e-07 mol s^-1 g^-1, Km(K+) 0.003 M, concentration(trans,trans-Farnesyl diphosphate) 2.5e-05 M, concentration(K+) 0.0001 to 0.25 M, concentration(unknown compound) 0.0005 to 0.001 mg/ml

Reaction: trans,trans-Farnesyl diphosphate <-> Diphosphate + Farnesene (SABIO-RK)
MetaNetX Reaction: MNXR131887